MNXR118402: reaction in the MetaNetX namespace

Reaction: S-adenosyl-L-homocysteine (MNXM1102167) + H(+) (MNXM1) + 3-O-methylmyricetin (MNXM42167) = S-adenosyl-L-methionine (MNXM1363767) + myricetin (MNXM1936)
Mass and charge balanced.
Compounds:
- S-adenosyl-L-homocysteine (MNXM1102167; chebi:57856), C14H20N6O5S, charge 0, SMILES NC1=NC=NC2=C1N=CN2[C@@H]1O[C@H](CSCC[C@H]([NH3+])C(=O)[O-])[C@@H](O)[C@H]1O
- H(+) (MNXM1; mnx:PROTON), H, charge 1, SMILES [H+]
- 3-O-methylmyricetin (MNXM42167; chebi:194072), C16H11O8, charge -1, SMILES COC1=C(C2=CC(O)=C(O)C(O)=C2)OC2=C(C1=O)C(O)=CC([O-])=C2
- S-adenosyl-L-methionine (MNXM1363767; chebi:59789), C15H23N6O5S, charge 1, SMILES C[S+](CC[C@H]([NH3+])C(=O)[O-])C[C@H]1O[C@@H](N2C=NC3=C2N=CN=C3N)[C@H](O)[C@@H]1O
- myricetin (MNXM1936; chebi:58395), C15H9O8, charge -1, SMILES O=C1C([O-])=C(C2=CC(O)=C(O)C(O)=C2)OC2=C1C(O)=CC(O)=C2
EC numbers: 2.1.1

The same reaction in each source database:
- MetaCyc RXN-13912: S-adenosyl-L-methionine + myricetin => 3-O-methylmyricetin + S-adenosyl-L-homocysteine
- Rhea 74747: myricetin + S-adenosyl-L-methionine = 3-O-methylmyricetin + S-adenosyl-L-homocysteine + H(+)
- ModelSEED rxn41426: S-Adenosyl-L-methionine + Myricetin = S-Adenosyl-homocysteine + H+ + 3-O-methylmyricetin
